MNXR154576: Alginate secretion AlgE dependent

Reaction: Dimmer of D mannuronate (MNXM1092893) [side 1] = Dimmer of D mannuronate (MNXM1092893) [side 2]
Mass and charge balanced. Transport between compartments.

The same reaction in each source database:
- BiGG ALGSex12 (Alginate secretion AlgE dependent): Dimmer of D mannuronate [extracellular] = Dimmer of D mannuronate [periplasm]
- BiGG EX_dmanur_e (Dimmer of D mannuronate exchange): Dimmer of D mannuronate [model boundary] = Dimmer of D mannuronate [extracellular]
